Caption: Functions of oncogenic circRNAs in colorectal cancer. (A) Oncogenic circRNAs can regulate cell cycle as they allow the passage from one phase into another (Examples: hsa_circ_0000512 (hsa_circ_000166); hsa_circ_102958 (hsa_circ_0003854); hsa_circ_0000069 (hsa_circ_001061, circSTIL)). Part of oncogenic circRNAs is shown to suppress the apoptosis of CRC cells (Examples: circCSNK1G1 (hsa_circ_101555, hsa_circ_0001955); hsa_circ_0007534; circABCB10 (hsa_circ_0008717)). (B) For some circRNAs is reported to decrease the sensitivity of the tumor to chemotherapy and radiotherapy (Examples: hsa_circ_0007031; hsa_circ_0020095; circCSPP1 (hsa_circ_0001806, hsa_circ_001780)). (C). Several circRNAs are shown to promote glycolytic pathway (Examples: circDENND4C (hsa_circ_0005684); circNOX4 (hsa_circ_0023990); ciRS-122 (hsa_circ_0005963)) and β-oxidation (Example: circACC1 (hsa_circ_0000759, hsa_circ_001391)). (D) Some circRNAs are reported to mediate tumor angiogenesis, thus creating an appropriate microenvironment for tumor growth and metastasis (Examples: circUBAP2 (hsa_circ_0001846, hsa_circ_001335); circCCT3 (hsa_circ_0004680)), but most of oncogenic circRNAs are shown to promote metastasis (Examples: hsa_circ_0000512 (hsa_circ_000166); circANKS1B (hsa_circ_0007294); hsa_circ_0005273; hsa_circ_0020095). (E) Other circRNAs promote epithelial–mesenchymal transition (EMT), inducing in this way a phenotype with migration and invasive properties (Examples: circCER (hsa_circ_100876, hsa_circ_0023404); circ-KRT6C (hsa_circ_0026416)). (F) Some circRNAs can promote the self-renewal of CSCs (colorectal stem cells) (circLgr4 (hsa_circ_02276); hsa_circ_001680 (hsa_circ_0000598)) and their stemness (circAGFG1 (hsa_circ_0058514); circCSPP1 (hsa_circ_0001806, hsa_circ_001780)).
Paper: Oncogenic Functions and Clinical Significance of Circular RNAs in Colorectal Cancer. Maria Radanova, et al. Cancers (Basel). 2021 Jul;13(14):3395. PMC8303601, F3
Pathway figure: Oncogenic Functions and Clinical Significance of Circular RNAs in Colorectal Cancer
